Adenosylcobalamin biosynthesis in Escherichia coli O81 (strain ED1a)

Class: Cofactor biosynthesis

Sub-pathway: adenosylcobalamin from cob(II)yrinate a,c-diamide
Step 7 of 7: Adenosylcobinamide-GDP ribazoletransferase, gene cobS (ECED1_2328), UniProt B7MWP9, EC 2.7.8.26
  alpha-ribazole + adenosylcob(III)inamide-GDP = adenosylcob(III)alamin + GMP + H(+) [RHEA:16049]
  alpha-ribazole 5'-phosphate + adenosylcob(III)inamide-GDP = adenosylcob(III)alamin 5'-phosphate + GMP + H(+) [RHEA:23560]
  Cofactors: Mg(2+)
  Location: Cell inner membrane; Multi-pass membrane protein
  Function: Joins adenosylcobinamide-GDP and alpha-ribazole to generate adenosylcobalamin (Ado-cobalamin). Also synthesizes adenosylcobalamin 5'-phosphate from adenosylcobinamide-GDP and alpha-ribazole 5'-phosphate.
  Evidence for the pathway: by sequence model

Sub-pathway: precorrin-2 from uroporphyrinogen III
Step 1 of 1: Siroheme synthase, gene cysG (ECED1_4032), UniProt B7N1F1, EC 2.1.1.107, 1.3.1.76, 4.99.1.4
  uroporphyrinogen III + 2 S-adenosyl-L-methionine = precorrin-2 + 2 S-adenosyl-L-homocysteine + H(+) [RHEA:32459]
  precorrin-2 + NAD(+) = sirohydrochlorin + NADH + 2 H(+) [RHEA:15613]
  siroheme + 2 H(+) = sirohydrochlorin + Fe(2+) [RHEA:24360]
  Evidence for the pathway: by sequence model

Sub-pathway: sirohydrochlorin from precorrin-2
Step 1 of 1: Siroheme synthase, gene cysG (ECED1_4032), UniProt B7N1F1, EC 2.1.1.107, 1.3.1.76, 4.99.1.4
  uroporphyrinogen III + 2 S-adenosyl-L-methionine = precorrin-2 + 2 S-adenosyl-L-homocysteine + H(+) [RHEA:32459]
  precorrin-2 + NAD(+) = sirohydrochlorin + NADH + 2 H(+) [RHEA:15613]
  siroheme + 2 H(+) = sirohydrochlorin + Fe(2+) [RHEA:24360]
  Evidence for the pathway: by sequence model
